Reaction: NADH + aldono-1,5-lactone = an aldopyranose + NAD(+)
Not balanced or not checked.
Compounds:
- NADH (MNXM10; chebi:57945), C21H27N7O14P2, charge -2, SMILES NC(=O)C1=CN([C@@H]2O[C@H](COP(=O)([O-])OP(=O)([O-])OC[C@H]3O[C@@H](N4C=NC5=C4N=CN=C5N)[C@H](O)[C@@H]3O)[C@@H](O)[C@H]2O)C=CC1
- aldono-1,5-lactone (MNXM742346; chebi:140380), C5H7O5*, charge 0, SMILES [*]C1OC(=O)C(O)C(O)C1O
- an aldopyranose (MNXM742345; chebi:140379), C5H9O5*, charge 0, SMILES [*]C1OC(O)C(O)C(O)C1O
- NAD(+) (MNXM8; chebi:57540), C21H26N7O14P2, charge -1, SMILES NC(=O)C1=CC=C[N+]([C@@H]2O[C@H](COP(=O)([O-])OP(=O)([O-])OC[C@H]3O[C@@H](N4C=NC5=C4N=CN=C5N)[C@H](O)[C@@H]3O)[C@@H](O)[C@H]2O)=C1

The same reaction in each source database:
- Rhea: an aldopyranose + NAD(+) = aldono-1,5-lactone + NADH + H(+)

Names: aldose 1-dehydrogenase (NAD(+)); aldose 1-dehydrogenase [NAD(P)(+)]
EC numbers: 1.1.1.121 (aldose 1-dehydrogenase (NAD(+))); 1.1.1.359 (aldose 1-dehydrogenase [NAD(P)(+)])
Source identifiers: Rhea 15917
MetaNetX MNXR165767
